RAS/PI3K/mTOR/STAT3 signaling
NVP-BKM120, a novel PI3K inhibitor, shows synergism with a STAT3 inhibitor in human gastric cancer cells harboring KRAS mutations. EUNJU PARK, et al. Int J Oncol. 2012 Apr;40(4):1259-1266. PMC3584651, F6

Schematic representation of RAS/PI3K/mTOR/STAT3 signaling. Constitutively active RAS can regulate the STAT3 pathway in dependent of the canonical PI3K/AKT pathway. In addition, RAS can directly activate mTOR via RSK-mediated phosphorylation of Raptor. mTOR as a kinase fully activates STAT3, which is essential for RAS oncogenic transformation. In RAS mutant cancer cells, therefore, despite suppression of PI3K by NVP-BKM120, the RAS signaling still enables to maintain oncogenic transformation through activation of the mTOR/STAT3 signaling. Combination of NVP-BKM120 and AG490 may result in a synergistic effect on gastric cancer harboring KRAS mutation.

Candidate Mus musculus genes, from OCR of the figure and alias matching: ras, Stat3, Mtor
